ER lumen
Organism: Homo sapiens
Source: HumanCellMap, localization

Members (164):
AARS2, ABHD12, ADPGK, ANXA6, APMAP, APP, ASPH, ATP5PO, B3GLCT, B4GALT3, B4GAT1, BPNT2, CALR, CALU, CANX, CCDC134, CHID1, CLPTM1L, CNPY2, CNPY3, COCH, COL14A1, COL18A1, COL6A1, COLGALT1, CPVL, CTSA, CTSD, DDOST, DNAJB11, DNAJB12, DNAJC10, DNAJC3, EMC1, ENPP1, ERAP1, ERAP2, ERLIN1, ERLIN2, ERO1A, ERO1B, ERP29, ERP44, FBN2, FKBP10, FKBP14, FKBP2, FOXRED2, FREM2, GALNT14
GANAB, GBA1, GGH, GLA, GLG1, GPX8, GRAMD1A, GUSB, GXYLT1, HSP90B1, HSPA13, HSPA5, HYOU1, IKBIP, LAMB1, LAMC1, LGALS3BP, LMAN2, LRPAP1, LUC7L2, MAGT1, MANF, MBTPS1, MESD, MIA2, MIA3, MINPP1, MLEC, MOGS, MOXD1, MYDGF, NCLN, NCSTN, NENF, NOMO1, NOMO2, NRP1, NUCB1, NUCB2, NUP210, OS9, P3H1, P3H3, P4HA1, P4HA2, P4HB, PCSK6, PCYOX1, PCYOX1L, PDIA3
PDIA4, PDIA5, PDIA6, PIGG, PIGK, PIGN, PIGO, PIGS, PIGT, PLBD2, PLOD1, PLOD2, PLOD3, POFUT1, POFUT2, POGLUT1, PON2, PPIB, PPIC, PRDX4, PRKCSH, PTPRK, PXDN, QSOX2, RCN1, RCN2, RPN1, RPN2, SDF2, SDF2L1, SDF4, SEC11A, SEL1L, SELENOF, SELENOT, SERPINH1, SIL1, SLC35A3, SLC35B4, SLC35E3, SLC39A7, SLIT2, SPCS3, SUMF2, TCTN3, TMED10, TMED2, TMED4, TMED9, TMEM161B
TMTC3, TMX3, TOR1A, TTC13, TTC17, TXNDC15, TXNDC16, TXNDC5, UBE2N, UBL4A, UGGT1, UGGT2, VLDLR, XXYLT1